SNAPc:Oct-1:Staf:Type 3 Promoter Complex (SNAPc:Oct-1:Staf:Type 3 Promoter Complex [nucleoplasm])
Signalling relations curated in SPIKE. Organism: Homo sapiens.
Generated from Reactome SNAPc_Oct_1_Staf_Type_3_Promoter_Complex__nucleoplasm_1

- Complex with members: ZNF143, SNAPc, POU2F1